MNXR149901: phospholipase C

Reaction: phosphoethanolamine (MNXM187) + H(+) (MNXM1) + a 2-acyl-1-Z-alk-1-enyl-sn-glycerol (MNXM730377) = a plasmenylethanolamine (MNXM728259) + H2O (WATER)
Mass and charge balanced.
Compounds:
- phosphoethanolamine (MNXM187; chebi:58190), C2H7NO4P, charge -1, SMILES [NH3+]CCOP(=O)([O-])[O-]
- H(+) (MNXM1; mnx:PROTON), H, charge 1, SMILES [H+]
- a 2-acyl-1-Z-alk-1-enyl-sn-glycerol (MNXM730377; metacycM:1-ALKENYL-2-ACYLGLYCEROL), C6H8O4*2, charge 0, SMILES [*]/C=C/OC[C@H](CO)OC([*])=O
- a plasmenylethanolamine (MNXM728259; metacycM:Alkyl-enyl-acyl-gly-P-EtOH-amines), C8H14NO7P*2, charge 0, SMILES [*]/C=C/OC[C@H](COP(=O)([O-])OCC[NH3+])OC([*])=O
- H2O (WATER; mnx:WATER), H2O, charge 0, SMILES [H]O[H]
EC numbers: 3.1.4.3 (phospholipase C)

The same reaction in each source database:
- MetaCyc RXN-17734: a plasmenylethanolamine + H2O => a 2-acyl-1-Z-alk-1-enyl-sn-glycerol + O-phosphoethanolamine + H+
